Pathway figure: Challenges and Promise of Targeting the Liver X Receptors for Treatment of Inflammatory Disease
Paper: The Challenges and Promise of Targeting the Liver X Receptors for Treatment of Inflammatory Disease. Michael B. Fessler. Pharmacol Ther. ;181:1-12. PMC5743771, F1
Automatic matches of the figure's words to Homo sapiens gene names (unchecked): GPS2, STAT1, SUMO2, SUMO1, PIAS1, IRF1, ABCA1, ABCG1, NLRP3, SYK

Caption: Genomic mechanisms, including gene transactivation (A) and transrepression (B), are the best characterized means of LXR activity in cells, whereas recently described non-genomic mechanisms (C) remain somewhat less well understood. In transactivation, two general models, represented by induction of the target genes ATP Binding Cassette (ABC)A1 and ABCG1, have been identified. For ABCA1, it is thought that LXR bound to promoter LXR response elements (LXREs) in the steady state tonically represses gene expression by recruiting co-repressors such as nuclear receptor co-repressor 1 (NCoR). Upon LXR ligand binding, co-repressors are shed in exchange for co-activators, driving gene expression. More recent studies suggest that for a majority of LXR targets including ABCG1, LXRs bind to LXREs only after ligand-induced activation and histone demethylation. In both of these models, LXR binds LXREs directly in the form of a heterodimer with retinoid X receptor (RXR). In the case of transrepression of pro-inflammatory genes (B), two general mechanisms of LXR action have been identified in macrophages/hepatocytes and astrocytes. In both cases, lysines in the ligand-binding domain of LXR are SUMOylated after LXR ligation. In the case of LPS-stimulated macrophages or cytokine-stimulated hepatocytes, SUMOylated LXR binds in monomeric form to a multimolecular co-repressor complex, inhibiting release of co-repressors from gene promoters, thereby blocking gene expression. In astrocytes, SUMOylated LXRs inhibit transcription by blocking the binding of signal transducer and activator of transcription 1 (STAT1) to promoters. Recently, examples of non-genomic (extranuclear) LXRβ action have been identified, as shown in panel C. In colon cancer cells, cytoplasmic LXRβ drives NLRP3- and caspase-1-dependent pyroptotic cell death by inducing pannexin-1-mediated ATP release. In platelets, LXRβ inhibits kinase signaling to degranulation and aggregation downstream of the GPVI receptor. In endothelial cells, lipid raft-localized LXRβ mediates a signaling pathway to cell migration involving estrogen receptor (ER)-α and the kinase AKT. The relative importance of genomic and non-genomic mechanisms remains poorly understood. The distinct binding partners of LXRs in these various contexts, however, creates the exciting potential for targeted, potentially cell type- and gene-specific, pharmacologic interventions. eNOS, endothelial nitric oxide synthase; GPVI, glycoprotein VI; GPS2, G-protein pathway suppressor 2; HDAC, histone deacetylase; iNOS, inducible nitric oxide synthase; P2X7, P2X purinoceptor 7; PIAS1, protein inhibitor of STAT1; SAA, serum amyloid A; SUMO, small ubiquitin-like modifier; TBLR, transducin beta-like 1X-related protein 1; UBC9, SUMO-conjugating enzyme UBC9.
